CCND2-CDK6 complex

Organism: Homo sapiens

Subunits:
G1/S-specific cyclin-D2 (CCND2, UniProt P30279). Regulatory component of the cyclin D2-CDK4 (DC) complex that phosphorylates and inhibits members of the retinoblastoma (RB) protein family including RB1 and regulates the cell-cycle during G(1)/S transition. Phosphorylation of RB1 allows dissociation of the transcription factor E2F from the RB/E2F complex and the subsequent transcription of E2F target genes which are responsible for the progression through the G(1) phase. Hypophosphorylates RB1 in early G(1) phase. Cyclin D-CDK4 complexes are major integrators of various mitogenenic and antimitogenic signals. Also substrate for SMAD3, phosphorylating SMAD3 in a cell-cycle-dependent manner and repressing its transcriptional activity. Component of the ternary complex, cyclin D2/CDK4/CDKN1B, required for nuclear translocation and activity of the cyclin D-CDK4 complex (By similarity).
Cyclin-dependent kinase 6 (CDK6, UniProt Q00534), EC 2.7.11.22. Serine/threonine-protein kinase involved in the control of the cell cycle and differentiation; promotes G1/S transition. Phosphorylates pRB/RB1 and NPM1. Interacts with D-type G1 cyclins during interphase at G1 to form a pRB/RB1 kinase and controls the entrance into the cell cycle. Involved in initiation and maintenance of cell cycle exit during cell differentiation; prevents cell proliferation and regulates negatively cell differentiation, but is required for the proliferation of specific cell types (e.g. erythroid and hematopoietic cells). Essential for cell proliferation within the dentate gyrus of the hippocampus and the subventricular zone of the lateral ventricles. Required during thymocyte development. Promotes the production of newborn neurons, probably by modulating G1 length. Promotes, at least in astrocytes, changes in patterns of gene expression, changes in the actin cytoskeleton including loss of stress fibers, and enhanced motility during cell differentiation. Prevents myeloid differentiation by interfering with RUNX1 and reducing its transcription transactivation activity, but promotes proliferation of normal myeloid progenitors. Delays senescence. Promotes the proliferation of beta-cells in pancreatic islets of Langerhans. May play a role in the centrosome organization during the cell cycle phases (PubMed:23918663).